Developmental Transcriptome Analysis of Red-Spotted Apollo Butterfly, Parnassius bremeri
Developmental Transcriptome Analysis of Red-Spotted Apollo Butterfly, Parnassius bremeri. Kang-Woon Lee, et al. Int J Mol Sci. 2022 Oct;23(19):11533. PMC9569764, F8

Identification of genes assigned to the Wnt signaling pathway in the P. bremeri transcriptome. KAAS was used to identify genes annotated by BLAST against the specific insect database and assigned to a KEGG pathway (A) Wnt signaling pathway components/genes. Colored boxes indicate the presence of the genes identified. A green colored box signifies the presence of an annotated gene that does not show a change in expression levels. (B) Heat map showing the log2-fold change of the FPKM values of the DEGs.

Possible Homo sapiens genes, matched automatically to the figure's text: MALL, FAS, TEK, AR
